Pathway figure: Regulatory effects of miR-1292 on hADSC senescence and osteoblastic differentiation
Paper: MiR-1292 Targets FZD4 to Regulate Senescence and Osteogenic Differentiation of Stem Cells in TE/SJ/Mesenchymal Tissue System via the Wnt/β-catenin Pathway. Junfen Fan, et al. Aging Dis. 2018 Dec;9(6):1103-1121. PMC6284756, Figure 9
Possible Homo sapiens genes, matched automatically to the figure's text: LRP5, RP6, FRAT1, CTNNB1, APC, LEF1, LRP6

Caption: Schematic diagram of the regulatory effects of miR-1292 on hADSC senescence and osteoblastic differentiation. The Wnt protein binds to the receptor FZD4 on the cell membrane and inhibits GSK3 activity through a mechanism involving Axin, Frat-1, and Disheveled (Dvl). Intracellular β-catenin accumulates and translocates to the nucleus, where it binds TCF/LEF1 and induces the transcription of senescence and osteogenesis-associated genes. After ectopic expression of miR-1292, the FZD4 expression is significantly inhibited, leading to decreased β-catenin expression, enhanced cellular senescence, and reduced osteogenic differentiation.
